OptFlux repository model iAbaylyiV4: L-asparagine degradation I
Organism: Acinetobacter baylyi ADP1
1 reaction and 1 gene.
The model file names no subsystems; reactions are grouped by the subsystem or pathway that their identifiers have in BiGG, VMH, KEGG or MetaCyc, so a group may be only a fragment of its pathway.

1. asparaginase
   l-asparagine + h2o => nh4+ + l-aspartate  (cytosol)
   Genes: ACIAD_RS09580